6-hydroxymethyl-dihydropterin diphosphate biosynthesis II (Methanocaldococcus)

Organisms with evidence: Methanocaldococcus jannaschii, Methanosarcina thermophila
Source: MetaCyc
The source copy stores no step order; order and directions below are inferred from shared metabolites.

Reaction steps:
1. GTP + H2O => 7,8-dihydroneopterin 2',3'-cyclic phosphate + formate + diphosphate + H+ (EC 3.5.4.39; RXN-10063)
   enzyme: GTP cyclohydrolase IV [Methanocaldococcus jannaschii], encoded by mptA (MJ0775); cofactors: Fe2+
2. 7,8-dihydroneopterin 2',3'-cyclic phosphate + H2O => H+ + 7,8-dihydroneopterin 3'-phosphate (EC 3.1.4.56; RXN-12356)
   enzyme: 7,8-dihydro-D-neopterin 2',3'-cyclic phosphate phosphodiesterase (7,8-dihydroneopterin 3'-phosphate-forming) [Methanocaldococcus jannaschii], encoded by mptB (MJ0837); cofactors: Fe2+
3. 7,8-dihydroneopterin 3'-phosphate + H2O => D-erythro-7,8-dihydroneopterin + phosphate (EC 3.6.1.-; DIHYDRONEOPTERIN-MONO-P-DEPHOS-RXN)
   no enzyme is linked to this step in the database
4. 7,8-dihydroneopterin 2',3'-cyclic phosphate + H2O => H+ + 7,8-dihydroneopterin 2'-phosphate (EC 3.1.4.56; RXN-12357)
   enzyme: 7,8-dihydro-D-neopterin 2',3'-cyclic phosphate phosphodiesterase (7,8-dihydroneopterin 2'-phosphate-forming) [Methanocaldococcus jannaschii], encoded by mptB (MJ0837); cofactors: Fe2+
   follows step 1
5. 7,8-dihydroneopterin 2'-phosphate + H2O => D-erythro-7,8-dihydroneopterin + phosphate (EC 3.6.1.-; RXN-12358)
   no enzyme is linked to this step in the database
6. D-erythro-7,8-dihydroneopterin => glycolaldehyde + 6-(hydroxymethyl)-7,8-dihydropterin (EC 4.1.2.25; H2NEOPTERINALDOL-RXN)
   enzyme: dihydroneopterin aldolase [Methanocaldococcus jannaschii], encoded by mptD (MJ0408); cofactors: Mg2+
   enzyme: dihydroneopterin aldolase, gene not recorded
   enzyme: 7,8-dihydroneopterin aldolase, gene not recorded
   enzyme: dihydroneopterin aldolase [Escherichia coli], encoded by folB (b3058); located in cytosol
   enzyme: dihydroneopterin aldolase [Chlamydia trachomatis], encoded by folB (CT_614)
   enzyme: dihydroneopterin aldolase [Solanum lycopersicum], encoded by AY422466; located in cytosol
   enzyme: dihydroneopterin aldolase [Arabidopsis thaliana], encoded by FOLB1; located in cytosol
   follows step 3
7. 6-(hydroxymethyl)-7,8-dihydropterin + ATP => H+ + (7,8-dihydropterin-6-yl)methyl diphosphate + AMP (EC 2.7.6.3; H2PTERIDINEPYROPHOSPHOKIN-RXN)
   enzyme: ATP:2-amino-4-hydroxy-6-hydroxymethyl-7,8-dihydropteridine 6-diphosphotransferase, gene not recorded (protein HPPK/DHPS subunit); activated by Mg2+; inhibited by 7,8-dihydropteroate (competitive), EDTA
   enzyme: 2-amino-4-hydroxy-6-hydroxymethyldihydropteridine pyrophosphokinase [Chlamydia trachomatis], encoded by folKP (CT_613)
   enzyme: 2-amino-4-hydroxy-6-hydroxymethyldihydropteridine diphosphokinase [Escherichia coli], encoded by folK (b0142); cofactors: Mg2+; located in cytosol
   enzyme: 6-hydroxymethyl-7,8-dihydropterin pyrophosphokinase [Methanocaldococcus jannaschii], encoded by mptE (MJ1634); cofactors: Mg2+
   enzyme: 2-amino-4-hydroxy-6-hydroxymethyldihydropteridine diphosphokinase [Pisum sativum], encoded by HPPK/DHPS

Genes (10): mptA, mptB, mptD, folB, AY422466, FOLB1, folKP, folK, mptE, HPPK/DHPS

Identifier: PWY-6797
Pathway class: 6-Hydroxymethyl-Dihydropterin Diphosphate Biosynthesis
Expected taxonomic range: Archaea
References: PMID 22931285, 17497938, 19746965

Summary:
6-hydroxymethyl-7,8-dihydropterin diphosphate (6-hydroxymethyl-dihydropterin diphosphate) is the pterin precursor for the biosynthesis of several important cofactors, including tetrahydropteroyl mono-L-glutamate, methanopterin and sarcinapterin. The compound is always synthesized from GTP, but the enzymes involve may differ among organisms.

The archaeal pathway differs somewhat from the pathway found in bacteria and eukarya (see 6-hydroxymethyl-dihydropterin diphosphate biosynthesis I). The first step of the pathway is catalyzed by the archaeal EC 3.5.4.39, GTP cyclohydrolase IV. Unlike the analogous GTP cyclohydrolase I enzymes found in bacteria, where the product is 7,8-dihydroneopterin 3'-triphosphate, the product of the archaeal enzyme, characterized from Methanocaldococcus jannaschii, is 7,8-dihydroneopterin 2',3'-cyclic phosphate [PMID 17497938]. This cyclic phosphate compound is hydrolyzed by EC 3.1.4.56, 7,8-dihydroneopterin 2′,3′-cyclic phosphate phosphodiesterase, which forms a mixture of 7,8-dihydroneopterin 2'-phosphate and 7,8-dihydroneopterin 3'-phosphate [PMID 19746965].

The phosphate group of these two compounds is then removed by an as-yet unidentified enzyme. The resulting 7,8-dihydroneopterin is converted to 6-hydroxymethyl-7,8-dihydropterin diphosphate in two steps, catalyzed by enzymes encoded by the mptD and mptE genes. Even though these enzymes catalyze the same functions as the bacterial enzymes encoded by folB and folK, respectively, the archaeal genes have no sequence similarity to their bacterial counterparts [PMID 22931285].
